Cyp26a1, cytochrome P450, family 26, subfamily a, polypeptide 1 (Rattus norvegicus)

Lipid-related gene in the LIPID MAPS Proteome Database (LMP012913). Gene ID 154985. UniProt Q8VIL0.

Synonyms: Cyp26;
Alternate names: cytochrome P450, family 26, subfamily a, polypeptide 1; retinoic acid hydrolase; retinoic acid hydroxylase; cytochrome P450, 26, retinoic acid;
Map Location: 1q53
Summary: member of the cytochrome P450 superfamily of monooxygenase enzymes; this gene encodes an endoplasmic reticulum-specific protein which acts on retinoids, including all-trans-retinoic acid (Ra) [RGD, Feb 2006]
Similarity: Belongs to the cytochrome P450 family
KEGG pathways: Metabolic pathways; Retinol metabolism
GO function: heme binding (IEA); iron ion binding (IEA); retinoic acid 4-hydroxylase activity (IC)
GO process: retinoic acid metabolic process (IEP)
Domains: Cytochrome P450; Cytochrome P450, E-class, group IV; Cytochrome P450, conserved site